Left side:
- a 17beta-hydroxy steroid [17β-hydroxy steroid]: CHEBI:35343; formula C18H29OR, charge 0; SMILES *C12CCCCC1CCC1C2CCC2(C)C1CC[C@@H]2O
- NAD(+) [NAD(1−)]: CHEBI:57540; formula C21H26N7O14P2, charge -1; SMILES NC(=O)c1ccc[n+]([C@@H]2O[C@H](COP(=O)([O-])OP(=O)([O-])OC[C@H]3O[C@@H](n4cnc5c(N)ncnc54)[C@H](O)[C@@H]3O)[C@@H](O)[C@H]2O)c1
Right side:
- a 17-oxo steroid [17-oxo steroid]: CHEBI:19168; formula C18H27OR, charge 0; SMILES *C12CCCCC1CCC1C3CCC(=O)C3(C)CCC12
- NADH [NADH(2−)]: CHEBI:57945; formula C21H27N7O14P2, charge -2; SMILES NC(=O)C1=CN([C@@H]2O[C@H](COP(=O)([O-])OP(=O)([O-])OC[C@H]3O[C@@H](n4cnc5c(N)ncnc54)[C@H](O)[C@@H]3O)[C@@H](O)[C@H]2O)C=CC1
- H(+) [hydron]: CHEBI:15378; formula H, charge 1; SMILES [H+]
Reaction SMILES (left to right): *C12CCCCC1CCC1C2CCC2(C)C1CC[C@@H]2O.NC(=O)C1=CC=C[N+]([C@@H]2O[C@H](COP(=O)([O-])OP(=O)([O-])OC[C@H]3O[C@@H](N4C=NC5=C4N=CN=C5N)[C@H](O)[C@@H]3O)[C@@H](O)[C@H]2O)=C1>>*C12CCCCC1CCC1C3CCC(=O)C3(C)CCC12.NC(=O)C1=CN([C@@H]2O[C@H](COP(=O)([O-])OP(=O)([O-])OC[C@H]3O[C@@H](N4C=NC5=C4N=CN=C5N)[C@H](O)[C@@H]3O)[C@@H](O)[C@H]2O)C=CC1.[H+]
Status: approved, chemically balanced.

These participants make up RHEA:81599: a 17beta-hydroxy steroid + NAD(+) = a 17-oxo steroid + NADH + H(+)
Gene Ontology function: GO:0044594 17-beta-hydroxysteroid dehydrogenase (NAD+) activity
Specific form of: a secondary alcohol + NAD(+) = a ketone + NADH + H(+) (RHEA:10740)
General form of 5 reaction(s):
- testosterone + NAD(+) = androst-4-ene-3,17-dione + NADH + H(+) (RHEA:14929)
- 17beta-estradiol + NAD(+) = estrone + NADH + H(+) (RHEA:24612)
- 17beta-hydroxy-5alpha-androstan-3-one + NAD(+) = 5alpha-androstan-3,17-dione + NADH + H(+) (RHEA:41992)
- 5alpha-androstane-3alpha,17beta-diol + NAD(+) = androsterone + NADH + H(+) (RHEA:42124)
- androst-5-en-3beta,17beta-diol + NAD(+) = 3beta-hydroxyandrost-5-en-17-one + NADH + H(+) (RHEA:46220)
